mpeg1.1 (ZFIN:ZDB-GENE-030131-7347)
GO-CAM causal activity model. Organism: Danio rerio.

Annotated activities:
- mpeg1.1 acts causally upstream of or within defense response to bacterium [mutant phenotype: PMID 25247677]
- mpeg1.1 has no recorded molecular function [no data found: GO_REF:0000015]